Organism: Burkholderia orbicola (strain AU 1054)

Sub-pathway: heme O from protoheme
Step 1 of 1: Protoheme IX farnesyltransferase, gene ctaB (Bcen_2224), UniProt Q1BTD0, EC 2.5.1.141
  heme b + (2E,6E)-farnesyl diphosphate + H2O = Fe(II)-heme o + diphosphate [RHEA:28070]
  Location: Cell inner membrane; Multi-pass membrane protein
  Function: Converts heme B (protoheme IX) to heme O by substitution of the vinyl group on carbon 2 of heme B porphyrin ring with a hydroxyethyl farnesyl side group.
  Evidence for the pathway: by sequence model

Pathway: heme O biosynthesis (porphyrin-containing compound metabolism) in Burkholderia orbicola (strain AU 1054).
